Tiam2-PAR-3-aPKC-PAR-6-Rac1-GTP complex
Rattus norvegicus, CORUM

Functions: small GTPase mediated signal transduction; anisotropic cell growth; neurogenesis; generation of neurons; axis specification; neuron differentiation
Purification: pull down
Reference: PMID 15723051

Subunits (5):
- Pard3 (par-3 family cell polarity regulator): Partitioning defective 3 homolog
- Pard6a (par-6 family cell polarity regulator alpha): Partitioning defective 6 homolog alpha
- Prkci (protein kinase C, iota): Protein kinase C lambda
- Rac1 (Rac family small GTPase 1): Ras-related C3 botulinum toxin substrate 1
- Tiam2 (TIAM Rac1 associated GEF 2): T-cell lymphoma invasion and metastasis 2
